Pathway figure: FA/BRCA pathway
Paper: The tight bond between Fanconi anemia and aging. Marco Antonio Mejía-Barrera, et al. Front Aging. 2026 Feb 24;7(NA). PMC12971690, F2
Automatic matches of the figure's words to Homo sapiens gene names (unchecked): FANCM, FAAP24, FANCI, FAAP20, FANCA, FANCG, FANCC, FANCB, FANCE, FANCF, FANCL, ID2, REV1

Caption: FA/BRCA pathway. FANCM complex recognizes the ICL during replication (1). This triggers the assembly of the FA core complex, involving nine Fanconi proteins and two FA-associated proteins (2), which monoubiquitinates the FANCI-D2 complex (3). This central complex activates exonuclease activity of FANCQ and FANCP, represented as scissors, which unhook the ICL (4). As a result, different lesions must be repaired. On one hand, REV1-polymerase ζ complex performs translesion synthesis on the strand containing the unhooked ICL. At the same time, the DSB is processed by MRN/CtIP (5) and subsequently repaired by homologous recombination. In this process, FANCD1, FANCN, FANCJ, FANCO, and FANCR mediate strand invasion using the sister chromatid as a template to restore the original DNA sequence. Finally, the ICL adduct is removed by nucleotide excision repair (6) (Created with Biorender)
